SEED subsystem: DAP (1,3-diaminopropane) production

Polyamines, like DAP (1,3-diaminopropane) are small organic polycations present in micro-molar to millimolar concentrations in all cells. It is likely that polyamines were present in the last universal common ancestor and can be considered as part of the minimal metabolome in extant cells. Polyamines are important for cell proliferation, growth, and development, and triamines, such as spermidine, are thought to bind to RNA and influence ribosome function. Eukaryotic and archaeal cells use spermidine as the aminobutyl donor for the biosynthesis of the unique and essential amino acid hypusine found only in translation initiation factor 5A. In addition to core physiological roles, polyamines in bacteria are also involved in siderophore biosynthesis, swarming, and biofilm formation. Norspermidine[3,3'-diaminodipropylamine]

Literature:
Cloning and expression in Escherichia coli of the gene encoding a novel L-2,4-diaminobutyrate decarboxylase of Acinetobacter baumannii. Ikai H FEMS microbiology letters 1994 Dec 1, PMID 7813892
An alternative polyamine biosynthetic pathway is widespread in bacteria and essential for biofilm formation in Vibrio cholerae. Lee J The Journal of biological chemistry 2009 Apr 10, PMID 19196710
Diamine Biosynthesis: Research Progress and Application Prospects. Wang L Applied and environmental microbiology 2020 Nov 10, PMID 32978133
Web linksV. cholerae polyamine biosynthetic pathways